Organism: Homo sapiens

Causal relations, from stimulus to outcome:
SMAD3 (SMAD family member 3) is a component of SMAD3/SMAD4 (complex) [nuclear factor].
  Evidence (PMID 9843571; Homo sapiens): TGF-beta treatment initiates a kinase cascade that results in the phosphorylation of Smad3, followed by its heteromerization with Smad4 and subsequent translocation into the nucleus.

SMAD2 (SMAD family member 2) is a component of SMAD2/SMAD4 (complex) [nuclear factor]; regulator modified by phosphorylation:Ser465;Ser467.
  Evidence (PMID 11274206; Homo sapiens): the receptor-regulated Smad, such as Smad2, forms a heterocomplex with the co-mediator Smad, Smad4

SMAD4 (SMAD family member 4) is a component of SMAD3/SMAD4 (complex) [nuclear factor].
  Evidence (PMID 9843571; Homo sapiens): TGF-beta treatment initiates a kinase cascade that results in the phosphorylation of Smad3, followed by its heteromerization with Smad4 and subsequent translocation into the nucleus.

SMAD4 is a component of SMAD2/SMAD4 (complex) [nuclear factor].
  Evidence (PMID 11274206; Homo sapiens): the receptor-regulated Smad, such as Smad2, forms a heterocomplex with the co-mediator Smad, Smad4

TGFb (protein family: TGFB1, TGFB3, TGFB2) [extracellular] up-regulates the activity of TGFBR2 [receptor] by binding.
  Evidence (PMID 22326956; Homo sapiens): TGF-beta signaling mediates a wide range of biological activities in development and disease. TGF-beta ligands signal through heterodimeric type I and type II receptors (TGF-beta receptor type I [TbetaRI, also known as ALK5 and TGFBR1] and TbetaRII) that are members of the serine/threonine kinase family.
  Evidence (PMID 22703233; Homo sapiens, macrophage): TGFbeta signals are transmitted via a cell surface receptor complex consisting of the TGFbeta type I receptor (TbetaRI) and TGFbeta type II receptor (TbetaRII). To initiate signal transduction, TGFbeta binds to TbetaRII, which in turn recruits TbetaRI, leading to the formation of a tetrameric receptor complex.

CDKN2A (Cyclin-dependent kinase inhibitor 2A) down-regulates Proliferation (phenotype) (indirect).
  Evidence (PMID 7972006; Homo sapiens, carcinoma cell): Transfection of the p16INK4 cDNA expression vector into carcinoma cells inhibits their colony-forming efficiency and the p16INK4 expressing cells are selected against with continued passage in vitro. These results are consistent with the hypothesis that p16INK4 is a tumor-suppressor protein and that genetic and epigenetic abnormalities in genes controlling the G1 checkpoint can lead to both escape from senescence and cancer formation.

TGFBR2 (TGF-beta receptor type-2) [receptor] up-regulates the activity of TGFBR1 [receptor] by phosphorylation at Thr176 (PFISEGTtLKDLIYD), Thr200 (LPLLVQRtIARTIVL), Thr204 (VQRTIARtIVLQESI), Ser172 (SLDRPFIsEGTTLKD).
  Evidence (PMID 8576253; Homo sapiens): Recent studies have revealed that upon TGF-beta binding several serine and threonine residues in the GS domain of TGF-beta type I receptor (T beta R-I) are phosphorylated by TGF-beta type II receptor (T beta R-II) and that the phosphorylation of GS domain is essential for TGF-beta signalingThese observations indicate that serine 172 and threonine 176 of T beta R-I are dispensable for extracellular matrix protein production but essential to the growth inhibition by TGF-beta
  Evidence (PMID 7774578; Neogale vison): The tgf-beta type ii receptor (t beta r-ii) is a transmembrane serine/threonine kinase that, upon ligand binding, recruits and phosphorylates a second transmembrane kinase, t beta r-i, as a requirement for signal transduction. In contrast to the relatively innocuous nature of single site mutations in the ttsgsgsg sequence, mutation of thr200 or 204 to valine causes marked losses in ligand-induced phosphorylation and signaling.
  Evidence (PMID 7774578; Neogale vison): The TGF-beta type II receptor (T beta R-II) is a transmembrane serine/threonine kinase that, upon ligand binding, recruits and phosphorylates a second transmembrane kinase, T beta R-I, as a requirement for signal transduction. In contrast to the relatively innocuous nature of single site mutations in the ttsgsgsg sequence, mutation of thr200 or 204 to valine causes marked losses in ligand-induced phosphorylation and signaling.
  Evidence (PMID 8576253; in vitro): From our present data, it is not easy to deduce the mechanistic significance of serine 172 and threonine 176 of TβR-I in TGF-β signaling. Although it was reported that TGF-β-induced phosphorylation of these residues was not detected in vivo(22), it is still possible that TβR-II may phosphorylate these residues as minor phosphorylation site(s).

TGFBR1 (TGF-beta receptor type-1) [receptor] up-regulates the activity of SMAD3 by phosphorylation at Ser423 (SPSIRCSsVS), Ser425 (SIRCSSVs).
  Evidence (PMID 19458083; Mus musculus, Mv1Lu cell, C2C12 cell): A major event leading to smad3 activation is the tgf-beta-induced, tbetari-mediated phosphorylation at two c-terminal serine residues, ser-423 and ser-425, which triggers dissociation of smad3 from its receptors to form a complex with smad4 and accumulate in the nucleus
  Evidence (PMID 19458083; Mus musculus, Mv1Lu cell, C2C12 cell): A major event leading to Smad3 activation is the TGF-beta-induced, TbetaRI-mediated phosphorylation at two C-terminal serine residues, Ser-423 and Ser-425, which triggers dissociation of Smad3 from its receptors to form a complex with Smad4 and accumulate in the nucleus

TGFBR1 [receptor] up-regulates the activity of SMAD2 by phosphorylation at Ser465 (SPSVRCSsMS), Ser467 (SVRCSSMs).
  Evidence (PMID 9346908; Chlorocebus aethiops, COS-1 cell): Recently, it was demonstrated that Smad2 interacts transiently with and is a direct substrate of the transforming growth factor-_ (TGF-_) type I receptor, T_RI. Phosphorylation sites on smad2 were localized to a carboxyl-terminal fragment containing three serine residues at positions 464, 465, and 467. In this report, we show that T_RI specifically phosphorylates Smad2 on serines 465 and 467.These results indicate that receptor-dependent phosphorylation of Smad2 on serines 465 and 467 is required in mammalian cells to permit association with Smad4 and to propagate TGF-_ signals.
  Evidence (PMID 9346908; Chlorocebus aethiops): Recently, it was demonstrated that Smad2 interacts transiently with and is a direct substrate of the transforming growth factor-beta (TGF-beta) type I receptor, TbetaRI. Phosphorylation sites on Smad2 were localized to a carboxyl-terminal fragment containing three serine residues at positions 464, 465, and 467. These results indicate that receptor-dependent phosphorylation of Smad2 on serines 465 and 467 is required in mammalian cells to permit association with Smad4 and to propagate TGF-_ signals.

SMAD3 up-regulates the activity of SMAD4 by binding.
  Evidence (PMID 9843571; Homo sapiens): TGF-² treatment initiates a kinase cascade that results in the phosphorylation of Smad3, followed by its heteromerization with Smad4 and subsequent translocation into the nucleus.

SMAD2 up-regulates the activity of SMAD4 by binding; regulator modified by phosphorylation:Ser465;Ser467.
  Evidence (PMID 11274206; Homo sapiens): the receptor-regulated Smad, such as Smad2, forms a heterocomplex with the co-mediator Smad, Smad4

SMAD2/SMAD4 (complex: SMAD4, SMAD2) [nuclear factor] up-regulates the activity of AP1 (complex) [nuclear factor] by binding.
  Evidence (PMID 22926518; Homo sapiens): The activated TGFβ type I receptor kinase propagates the signal within the cell through phosphorylation of the receptor-regulated (R-)Smad proteins Smad2 and Smad3 at their extreme carboxyl-terminal serine residues.1, 2 The activated R-Smads then form heteromeric complexes with the common-partner (Co-)Smad, Smad4, and accumulate in the nucleus, where they can bind DNA and regulate gene expression. The Smads control gene expression in a cell type-specific manner by interacting with other proteins, such as AP-1, AP-2 and Ets transcription factors and specific co-activators and co-repressors.

SMAD2/SMAD4 (complex) [nuclear factor] increases the expression of CDKN2B by transcriptional regulation (indirect).
  Evidence (PMID 11013220; Homo sapiens): Our data demonstrate the physical interactions and functional cooperativity of Sp1 with a complex of Smad2, Smad3 and Smad4 in the induction of the p15Ink4B gene. These findings explain the tumor suppressor roles of Smad2 and Smad4 in growth arrest signaling by TGF-β.

SMAD3/SMAD4 (complex: SMAD3, SMAD4) [nuclear factor] increases the expression of CDKN2B by transcriptional regulation (indirect).
  Evidence (PMID 11013220; Homo sapiens): Our data demonstrate the physical interactions and functional cooperativity of Sp1 with a complex of Smad2, Smad3 and Smad4 in the induction of the p15Ink4B gene. These findings explain the tumor suppressor roles of Smad2 and Smad4 in growth arrest signaling by TGF-β.

SMAD3/SMAD4 (complex) [nuclear factor] up-regulates the activity of AP1 (complex) [nuclear factor] by binding.
  Evidence (PMID 22926518; Homo sapiens): The activated TGFβ type I receptor kinase propagates the signal within the cell through phosphorylation of the receptor-regulated (R-)Smad proteins Smad2 and Smad3 at their extreme carboxyl-terminal serine residues.1, 2 The activated R-Smads then form heteromeric complexes with the common-partner (Co-)Smad, Smad4, and accumulate in the nucleus, where they can bind DNA and regulate gene expression. The Smads control gene expression in a cell type-specific manner by interacting with other proteins, such as AP-1, AP-2 and Ets transcription factors and specific co-activators and co-repressors.
  Evidence (PMID 9732876; Homo sapiens): Smad3 and smad4 also act together with c-jun and c-fos to activate transcription in response to tgf-beta, through a tgf-beta-inducible association of c-jun with smad3 and an interaction of smad3 and c-fos

CDKN2B (Cyclin-dependent kinase 4 inhibitor B) down-regulates Proliferation (phenotype) (indirect).
  Evidence (PMID 14681685; Mus musculus, myeloid leukemia cell): The Ink4b gene (Cdkn2b) encodes p15Ink4b, a cyclin-dependent kinase inhibitor. It has been implicated in playing a role in the development of acute myeloid leukemia (AML) in man, since it is hypermethylated with high frequency. We provide evidence that the gene is a tumor suppressor for myeloid leukemia in mice.

AP1 (complex: FOS, JUN) [nuclear factor] up-regulates Proliferation (phenotype) (indirect).
  Evidence (PMID 9878062; Homo sapiens): AP‐1 proteins, including c‐Fos and c‐Jun, are prominent nuclear targets of growth factor induced signaling, making AP‐1 a candidate nuclear effector of growth factor induced proliferation.

Genes: CDKN2A, CDKN2B, FOS, JUN, SMAD2, SMAD3, SMAD4, TGFB1, TGFB2, TGFB3, TGFBR1, TGFBR2

Pathway: TGFb in cancer
SIGNOR pathway: SIGNOR-TSC